L-valine biosynthesis in Rhodopseudomonas palustris (strain ATCC BAA-98 / CGA009)

Class: Amino-acid biosynthesis

Sub-pathway: L-valine from pyruvate
Step 2 of 4: Ketol-acid reductoisomerase (NADP(+)), gene ilvC (RPA2035), UniProt Q6N869, EC 1.1.1.86
  (2R)-2,3-dihydroxy-3-methylbutanoate + NADP(+) = (2S)-2-acetolactate + NADPH + H(+) [RHEA:22068]
  (2R,3R)-2,3-dihydroxy-3-methylpentanoate + NADP(+) = (S)-2-ethyl-2-hydroxy-3-oxobutanoate + NADPH + H(+) [RHEA:13493]
  Cofactors: Mg(2+)
  Evidence for the pathway: by sequence model
Step 3 of 4: Dihydroxy-acid dehydratase, gene ilvD (RPA1463), UniProt Q6N9S5, EC 4.2.1.9
  (2R)-2,3-dihydroxy-3-methylbutanoate => 3-methyl-2-oxobutanoate + H2O [RHEA:24809]
  (2R,3R)-2,3-dihydroxy-3-methylpentanoate => (S)-3-methyl-2-oxopentanoate + H2O [RHEA:27694]
  Cofactors: [2Fe-2S] cluster, Mg(2+)
  Evidence for the pathway: by sequence model
